Pathway: 5-phospho-alpha-D-ribose 1-diphosphate biosynthesis
Organism: Thermosipho africanus (strain TCF52B)

Class: Metabolic intermediate biosynthesis

Sub-pathway: 5-phospho-alpha-D-ribose 1-diphosphate from D-ribose 5-phosphate (route I)
Step 1 of 1: Ribose-phosphate pyrophosphokinase, gene prs (THA_396), UniProt B7IFM5, EC 2.7.6.1
  D-ribose 5-phosphate + ATP = 5-phospho-alpha-D-ribose 1-diphosphate + AMP + H(+) [RHEA:15609]
  Cofactors: Mg(2+)
  Location: Cytoplasm
  Evidence for the pathway: by sequence model
